Pathway figure: Schematic depicting the role of Rv0801 in host-pathogen interaction
Paper: A putative Mycobacterium tuberculosis glyoxalase Rv0801 promotes bacterial fitness by alleviating methylglyoxal stress and blunts NRF2-mediated antioxidant defenses. Haiqi Chen, et al. Front Immunol. 2026 Feb 27;17(NA). PMC12982171, F6
Possible Homo sapiens genes, matched automatically to the figure's text: KEAP1, PARK7, TNF, IL1B

Caption: Schematic depicting the role of Rv0801 in host-pathogen interaction. The putative glyoxalase Rv0801 detoxifies MG in an MSH-dependent manner, enhancing bacterial tolerance to carbonyl stress. This function is critical for bacterial fitness inside macrophages. Concomitantly, MG detoxification by Rv0801 suppresses the activation of the host KEAP1-NRF2 pathway and inhibits pro-inflammatory cytokine production, leading to an immunosuppressive microenvironment that favors bacterial survival. The model also incorporates alternative MG detoxification routes in Mtb, including those mediated by aldehyde dehydrogenase (ALDH) and aldo-keto reductase (AKR). In the schematic, solid arrows denote direct metabolic conversions; dashed arrows represent associated biological processes or functional outcomes. Within the host-pathogen interaction layer (upper section), varying color intensities of the arrows indicate the relative strength or dominance of the depicted relationships
